# hsa-miR-520c-3p

Organism: Mus musculus
Source: miRTarBase
Content: experimentally tested microRNA to target interactions; genes are those of the organism named

Weak evidence from HITS-CLIP聽, PMID 24038734 (1):
Map1b
